iECABU_c1320: Aromatic Acid Breakdown
Organism: Escherichia coli ABU 83972
1 reaction and 4 genes.

1. Phenylacetic acid transport via outer membrane porin (PACt1)
   Phenylacetic acid [extracellular space] <-> Phenylacetic acid [periplasm]
   Genes: phoE [ECABU_c03420] or ompF [ECABU_c09680] or ompN [ECABU_c16320] or ECABU_c25510
   MetaNetX MNXR102320

Genes: phoE, ompF, ompN, ECABU_c25510